cinnamyl alcohol
Drosophila melanogaster, Comparative Toxicogenomics Database, MeSH C020722

Interactions in context:
- cinnamyl alcohol affects the reaction [OAMB protein affects the abundance of Cyclic AMP] (PMID 15986384)
- cinnamyl alcohol inhibits the reaction [OAMB protein binds to Yohimbine] (PMID 15986384)
- cinnamyl alcohol promotes the reaction [OAMB protein results in increased transport of Calcium] (PMID 15986384)
